Organism: Shewanella frigidimarina (strain NCIMB 400)

Sub-pathway: isopentenyl diphosphate from 1-deoxy-D-xylulose 5-phosphate
Step 1 of 6: 1-deoxy-D-xylulose 5-phosphate reductoisomerase, gene dxr (Sfri_1276), UniProt Q085D6, EC 1.1.1.267
  1-deoxy-D-xylulose 5-phosphate + NADPH + H(+) => 2-C-methyl-D-erythritol 4-phosphate + NADP(+) [RHEA:13717]
  Cofactors: Mg(2+), Mn(2+)
  Function: Catalyzes the NADPH-dependent rearrangement and reduction of 1-deoxy-D-xylulose-5-phosphate (DXP) to 2-C-methyl-D-erythritol 4-phosphate (MEP).
  Evidence for the pathway: by sequence model
Step 2 of 6: 2-C-methyl-D-erythritol 4-phosphate cytidylyltransferase, gene ispD (Sfri_1054), UniProt Q086A8, EC 2.7.7.60
  2-C-methyl-D-erythritol 4-phosphate + CTP + H(+) = 4-CDP-2-C-methyl-D-erythritol + diphosphate [RHEA:13429]
  Function: Catalyzes the formation of 4-diphosphocytidyl-2-C-methyl-D-erythritol from CTP and 2-C-methyl-D-erythritol 4-phosphate (MEP).
  Evidence for the pathway: by sequence model
Step 3 of 6: 4-diphosphocytidyl-2-C-methyl-D-erythritol kinase, gene ispE (Sfri_0720), UniProt Q087I7, EC 2.7.1.148
  4-CDP-2-C-methyl-D-erythritol + ATP = 4-CDP-2-C-methyl-D-erythritol 2-phosphate + ADP + H(+) [RHEA:18437]
  Function: Catalyzes the phosphorylation of the position 2 hydroxy group of 4-diphosphocytidyl-2C-methyl-D-erythritol.
  Evidence for the pathway: by sequence model
Step 4 of 6: 2-C-methyl-D-erythritol 2,4-cyclodiphosphate synthase, gene ispF (Sfri_1055), UniProt Q086A7, EC 4.6.1.12
  4-CDP-2-C-methyl-D-erythritol 2-phosphate = 2-C-methyl-D-erythritol 2,4-cyclic diphosphate + CMP [RHEA:23864]
  Cofactors: a divalent metal cation
  Evidence for the pathway: by sequence model
Step 5 of 6: 4-hydroxy-3-methylbut-2-en-1-yl diphosphate synthase (flavodoxin), gene ispG (Sfri_1116), UniProt Q085U6, EC 1.17.7.3
  (2E)-4-hydroxy-3-methylbut-2-enyl diphosphate + oxidized [flavodoxin] + H2O + 2 H(+) = 2-C-methyl-D-erythritol 2,4-cyclic diphosphate + reduced [flavodoxin] [RHEA:43604]
  Cofactors: [4Fe-4S] cluster
  Function: Converts 2C-methyl-D-erythritol 2,4-cyclodiphosphate (ME-2,4cPP) into 1-hydroxy-2-methyl-2-(E)-butenyl 4-diphosphate.
  Evidence for the pathway: by sequence model

Pathway: isopentenyl diphosphate biosynthesis via DXP pathway (isoprenoid biosynthesis) in Shewanella frigidimarina (strain NCIMB 400).
